YBX2 (Homo sapiens): relations recorded in PhosphoSitePlus

YBX2 has its phosphorylation controlled by CHEK1 [PMID 21851590, 23312004, 37860762].